Organism: Homo sapiens

Regulation collected from pathway and interaction resources:
AR (Androgen receptor) regulates transcription of [this gene product] [HTRIdb; PMID 20610535]

Intercellular roles and location: cell surface, intracellular, plasma membrane transmembrane, transmembrane, transmembrane predicted

Target: SUSD5
Identifier: O60279
Protein name: Sushi domain-containing protein 5